TRMT2A (Homo sapiens): relations recorded in Comparative Toxicogenomics Database
Gene-to-gene relations here were derived automatically, often by joining two papers through a shared chemical. They need not mean that one gene acts on the other.

TRMT2A has its state changed by OGA.
TRMT2A is affected by 2-palmitoylglycerol [PMID 37199045]; FR900359 [PMID 37730182]; acrylamide [PMID 32763439]; aristolochic acid A [PMID 33212167]; cisplatin [PMID 27392435]; doxorubicin [PMID 29803840]; enzyme inhibitor [PMID 23301498]; paracetamol [PMID 26690555]; sodium arsenite [PMID 34032870]; sunitinib [PMID 31533062]; valproic acid [PMID 29154799].